Automatic matches of the figure's words to Homo sapiens gene names (unchecked): ABCA7, CD33, EPHA1, SACS, HIP1R, CASS4, PSEN2, MAPT, SORL1, SLC24A4, SYT11, GAK, ATXN2, TMEM106B, SETX, LRRK2, ATP13A2, FIG4, VPS11, NOTCH3, SPG11

Caption: (a) STRING pathway analysis on patient with PSEN2 Thr421Met mutation: PSEN2 may interact directly with different AD (such as EPHA1, ABCA7, and SORL1) and non-AD (NOTCH3, MAPT, and LRRK2) risk genes. (b) Pathway analysis by ClueGo confirmed that PSEN2 may interact with SORL1 and ABCA7 genes, involved in cargo receptor activity. Further indirect associations also appeared between PSEN2 and LRRK2, GAK, SETX, or SLC24A4, which may impact lysosomal transport.
Paper: PSEN2 Thr421Met Mutation in a Patient with Early Onset Alzheimer’s Disease. YoungSoon Yang, et al. Int J Mol Sci. 2022 Nov;23(21):13331. PMC9656741, F3
Pathway figure: PSEN2 Thr421Met Mutation in a Patient with Early Onset Alzheimer’s Disease
